Organism: Homo sapiens

Complexes listed under this subunit:
[this subunit] x2 [PDB; PDB:6h7e]

Subunit: RAPGEF3